Organism: Synechococcus sp. (strain WH7803)

Member: Glutamyl-tRNA reductase, gene hemA (SynWH7803_1299), UniProt A5GLB0, EC 1.2.1.70
  (S)-4-amino-5-oxopentanoate + tRNA(Glu) + NADP(+) = L-glutamyl-tRNA(Glu) + NADPH + H(+) [RHEA:12344]
  Evidence for the pathway: by sequence model
Member: Glutamate-1-semialdehyde 2,1-aminomutase, gene hemL (SynWH7803_1821), UniProt A5GMT2, EC 5.4.3.8
  (S)-4-amino-5-oxopentanoate = 5-aminolevulinate [RHEA:14265]
  Cofactors: pyridoxal 5'-phosphate
  Location: Cytoplasm
  Evidence for the pathway: by sequence model

Pathway: chlorophyll biosynthesis (porphyrin-containing compound metabolism) in Synechococcus sp. (strain WH7803).
